Ro4368554
organism not stated, Comparative Toxicogenomics Database, MeSH C507242

Interactions in context:
- Ro4368554 binds to and results in decreased activity of HTR6 protein (PMID 15957009)
